RHEA:55064: 4-methylpentanoyl-CoA + H2O = 4-methylpentanoate + CoA + H(+)

Participants:
- 4-methylpentanoyl-CoA [4-methylpentanoyl-CoA(4−)]: CHEBI:131445; formula C27H42N7O17P3S, charge -4; SMILES CC(C)CCC(=O)SCCNC(=O)CCNC(=O)[C@H](O)C(C)(C)COP(=O)([O-])OP(=O)([O-])OC[C@H]1O[C@@H](n2cnc3c(N)ncnc32)[C@H](O)[C@@H]1OP(=O)([O-])[O-]
- H2O [water]: CHEBI:15377; formula H2O, charge 0; SMILES O
- 4-methylpentanoate [isocaproate]: CHEBI:74904; formula C6H11O2, charge -1; SMILES CC(C)CCC(=O)[O-]
- CoA [coenzyme A(4−)]: CHEBI:57287; formula C21H32N7O16P3S, charge -4; SMILES CC(C)(COP(=O)([O-])OP(=O)([O-])OC[C@H]1O[C@@H](n2cnc3c(N)ncnc32)[C@H](O)[C@@H]1OP(=O)([O-])[O-])[C@@H](O)C(=O)NCCC(=O)NCCS
- H(+) [hydron]: CHEBI:15378; formula H, charge 1; SMILES [H+]
Reaction SMILES (left to right): CC(C)CCC(=O)SCCNC(=O)CCNC(=O)[C@H](O)C(C)(C)COP(=O)([O-])OP(=O)([O-])OC[C@H]1O[C@@H](N2C=NC3=C2N=CN=C3N)[C@H](O)[C@@H]1OP(=O)([O-])[O-].[H]O[H]>>CC(C)CCC(=O)[O-].CC(C)(COP(=O)([O-])OP(=O)([O-])OC[C@H]1O[C@@H](N2C=NC3=C2N=CN=C3N)[C@H](O)[C@@H]1OP(=O)([O-])[O-])[C@@H](O)C(=O)NCCC(=O)NCCS.[H+]
Status: approved, chemically balanced.
Gene Ontology function: GO:0141126 short-chain fatty acyl-CoA hydrolase activity
Specific form of: a short-chain fatty acyl-CoA + H2O = a short-chain fatty acid + CoA + H(+) (RHEA:68180)

Enzymes curated in Swiss-Prot (2 proteins, 2 organisms):
- Escherichia coli (strain K12): tesB, Acyl-CoA thioesterase 2 (P0AGG2; physiological direction left-to-right; experimental; PMID:24271180)
- Escherichia coli O157:H7: tesB, Acyl-CoA thioesterase 2 (P0AGG3; physiological direction left-to-right; by similarity)

Literature: PMID:24271180
